Post-transcriptional control on human immunodeficiency virus (HIV)
Translational Control of the HIV Unspliced Genomic RNA. Bárbara Rojas-Araya, et al. Viruses. 2015 Aug;7(8):4326-4351. PMC4576183, Figure 1

Post-transcriptional control on human immunodeficiency virus (HIV). Upon transcription, the capped and polyadenylated full-length genomic RNA is used as a template for the host mRNA processing machinery in order to generate fully spliced and partially spliced transcripts (partially spliced transcripts have been omitted for simplicity). In the nucleus, fully spliced transcripts form a classical messenger ribonucleoprotein complex (mRNP) together with host proteins such as the exon junction complex (EJC) and the mRNA export factor NXF1. In the cytoplasm, fully spliced mRNAs recruit the host translational apparatus for protein synthesis and later they are degraded by the mRNA turnover machinery. In the presence of the viral protein Rev, the unspliced genomic RNA (and partially spliced mRNAs) reaches the cytoplasm through the CRM1-dependent pathway avoiding the host cell surveillance mechanisms. During this journey to the cytoplasm, the unspliced genomic RNA forms a unique mRNP that favors its association with the host translational machinery. In contrast to the fully spliced transcripts, the unspliced genomic RNA does not undergo turnover as it is incorporated into viral particles.

Candidate Homo sapiens genes, from OCR of the figure and alias matching: NXF1, XPO1, BTG3
